Pathway figure: Agonistic and Antagonistic Roles for TNIK and MINK in Non-Canonical and Canonical Wnt Signalling
Paper: Agonistic and Antagonistic Roles for TNIK and MINK in Non-Canonical and Canonical Wnt Signalling. Alexander Mikryukov, et al. PLoS One. 2012;7(9):e43330. PMC3439448, F8
Candidate Homo sapiens genes, from OCR of the figure and alias matching: WNT1, WNT2, WNT2B, WNT3, WNT3A, WNT4, WNT6, WNT7A, WNT7B, WNT8A, WNT8B, WNT9A, WNT9B, WNT10A, WNT10B, WNT11, WNT16, WNT5A, WNT5B, FZD1, FZD10, FZD2, FZD3, FZD4, FZD5, FZD6, FZD7, FZD8, FZD9, CTNNB1, TNIK, KCNE1, MINK1, MAPK8, MAPK9, MAPK10, TFAP2A, FABP4, GTF3A, HNF4A

Caption: The predominant subcellular localization (cytosolic or nuclear) of each polypeptide identified is also indicated. The level of action of xTNIK, xMINK and their proteolytic products act within each pathway, that is down stream of ß-catenin and Dishevelled, is indicated. The possible targets (ß-catenin/TCF and JNK/AP-2) are, however, purely based on the published literature.
